DUMP biosynthesis in Paraburkholderia xenovorans (strain LB400)

Class: Pyrimidine metabolism

Sub-pathway: dUMP from dCTP (dUTP route)
Step 1 of 2: dCTP deaminase, gene dcd (Bxeno_A0969), UniProt Q143I2, EC 3.5.4.13
  dCTP + H2O + H(+) = dUTP + NH4(+) [RHEA:22680]
  Evidence for the pathway: by sequence model
Step 2 of 2: Deoxyuridine 5'-triphosphate nucleotidohydrolase, gene dut (Bxeno_A3593), UniProt Q13UV8, EC 3.6.1.23
  dUTP + H2O = dUMP + diphosphate + H(+) [RHEA:10248]
  Cofactors: Mg(2+)
  Function: This enzyme is involved in nucleotide metabolism: it produces dUMP, the immediate precursor of thymidine nucleotides and it decreases the intracellular concentration of dUTP so that uracil cannot be incorporated into DNA.
  Evidence for the pathway: by sequence model
